MNXR174496: N-formylmethionylaminoacyl-tRNA deformylase

Reaction: formate + L-Methionylaminoacyl-tRNAs = Charged-fMET-tRNAs + H2O
Mass and charge balanced.
Compounds:
- formate (MNXM39; chebi:15740), CHO2, charge -1, SMILES [H]C(=O)[O-]
- L-Methionylaminoacyl-tRNAs (MNXM732057; seedM:cpd27366), C7H13N2O2S*2, charge 1, SMILES [*]C(=O)[C@H]([*])NC(=O)[C@@H]([NH3+])CCSC
- Charged-fMET-tRNAs (MNXM729186; seedM:cpd26710), C8H12N2O3S*2, charge 0, SMILES [*]C(=O)[C@H]([*])NC(=O)[C@H](CCSC)NC=O
- H2O (WATER; mnx:WATER), H2O, charge 0, SMILES [H]O[H]
EC numbers: 3.5.1.27 (Deleted entry)

The same reaction in each source database:
- ModelSEED rxn18160 (N-formylmethionylaminoacyl-tRNA deformylase; 3.5.1.27-RXN.c; N-formyl-L-methionylaminoacyl-tRNA amidohydrolase): H2O + Charged-fMET-tRNAs = Formate + L-Methionylaminoacyl-tRNAs
